# ATP6V1B2
Organism: Homo sapiens

Complexes listed under this subunit:
1. HT_DM_Cluster34: ATP6V1B1, ATP6V1B2, PCYT1A, RSRC2, PDSS2, SLC25A32, PCYT1B, WIF1 [Compleat; PMID 22036573]